2-dehydro-D-gluconate:NADP+ 2-oxidoreductase
KEGG reaction R05823

## Equation
2-Keto-D-gluconic acid + NADP+ <=> 2,5-Didehydro-D-gluconate + NADPH + H+

## Compounds
- NADPH (C00005, C21H30N7O17P3)
- NADP+ (C00006, C21H29N7O17P3)
- H+ (C00080, H)
- 2,5-Didehydro-D-gluconate (C02780, C6H8O7)
- 2-Keto-D-gluconic acid (C06473, C6H10O7)

## Substrate-product pairs
- NADPH / NADP+ (RC00001)
- 2,5-Didehydro-D-gluconate / 2-Keto-D-gluconic acid (RC00089)

## Enzymes
- 2,5-didehydrogluconate reductase (2-dehydro-D-gluconate-forming) (EC 1.1.1.274)

## Cross-references
- RHEA: 23831
